Caption: EAAs metabolic pathway was created of using systems biology graphical notation (SBGN) by Cell Designer 4.4., showing regulatory enzymes of EAAs metabolism in Finger millet
Paper: Transcriptome wide identification and characterization of regulatory genes involved in EAA metabolism and validation through expression analysis in different developmental stages of finger millet spikes. Kavita Gururani, et al. 3 Biotech. 2020 Aug;10(8):347. PMC7377000, F6
Pathway figure: Transcriptome wide identification and characterization of regulatory genes involved in EAA metabolism and validation through expression analysis in different developmental stages of finger millet spikes
